An enzyme

[Reaction]
* (2S)-[(R)-hydroxy(phenyl)methyl]succinyl-CoA + NAD+ = (S)-2-benzoylsuccinyl-CoA + NADH + H+

[Reactions in KEGG]
* (2S)-[(R)-Hydroxy(phenyl)methyl]succinyl-CoA + NAD+ <=> (S)-2-Benzoylsuccinyl-CoA + NADH + H+ (R05575)

[Substrates]
* (2S)-[(R)-hydroxy(phenyl)methyl]succinyl-CoA; NAD+

[Products]
* (S)-2-benzoylsuccinyl-CoA; NADH; H+

[Pathways]
* Toluene degradation (map00623)
* Metabolic pathways (map01100)
* Microbial metabolism in diverse environments (map01120)

This enzyme is (2S)-[(R)-hydroxy(phenyl)methyl]succinyl-CoA dehydrogenase.
EC 1.1.1.429
Class: Oxidoreductases > Acting on the CH-OH group of donors > With NAD+ or NADP+ as acceptor
Systematic name: (2S)-[(R)-hydroxy(phenyl)methyl]succinyl-CoA:NAD+ oxidoreductase
Also called: bbsCD (gene name)

[Comment]
* The enzyme, purified from the bacterium Thauera aromatica, is involved in an anaerobic toluene degradation pathway. It is specific for NAD+.

[Orthologs]
* (2S)-[(R)-hydroxy(phenyl)methyl]-succinyl-CoA dehydrogenase BbsC subunit (bbsC, K07547)
* (2S)-[(R)-hydroxy(phenyl)methyl]-succinyl-CoA dehydrogenase BbsD subunit (bbsD, K07548)

[History]
* EC 1.1.1.429 created 2022

[References]
* von Horsten S et al. Inactive pseudoenzyme subunits in heterotetrameric BbsCD, a novel short-chain alcohol dehydrogenase involved in anaerobic toluene degradation. FEBS J 289:1023-1042 (2022) PMID:34601806
